prostaglandin E3
Homo sapiens, Comparative Toxicogenomics Database, MeSH C033246

Interactions in context:
- prostaglandin E3 promotes the reaction [IL1B protein results in increased expression of PTGS2 protein] (PMID 12573452)
